L-histidine biosynthesis in Synechococcus sp. (strain WH7803)

Class: Amino-acid biosynthesis

Sub-pathway: L-histidine from 5-phospho-alpha-D-ribose 1-diphosphate
Step 1 of 9: ATP phosphoribosyltransferase, gene hisG (SynWH7803_0695), UniProt A5GJK6, EC 2.4.2.17
  1-(5-phospho-beta-D-ribosyl)-ATP + diphosphate = 5-phospho-alpha-D-ribose 1-diphosphate + ATP [RHEA:18473]
  Location: Cytoplasm
  Function: Catalyzes the condensation of ATP and 5-phosphoribose 1-diphosphate to form N'-(5'-phosphoribosyl)-ATP (PR-ATP). Has a crucial role in the pathway because the rate of histidine biosynthesis seems to be controlled primarily by regulation of HisG enzymatic activity.
  Evidence for the pathway: by sequence model
Step 1 of 9: ATP phosphoribosyltransferase regulatory subunit, gene hisZ (SynWH7803_1240), UniProt A5GL51
  Location: Cytoplasm
  Function: Required for the first step of histidine biosynthesis. May allow the feedback regulation of ATP phosphoribosyltransferase activity by histidine.
  Evidence for the pathway: by sequence model
Step 4 of 9: 1-(5-phosphoribosyl)-5-[(5-phosphoribosylamino)methylideneamino] imidazole-4-carboxamide isomerase, gene hisA (SynWH7803_1163), UniProt A5GKX4, EC 5.3.1.16
  1-(5-phospho-beta-D-ribosyl)-5-[(5-phospho-beta-D-ribosylamino)methylideneamino]imidazole-4-carboxamide = 5-[(5-phospho-1-deoxy-D-ribulos-1-ylimino)methylamino]-1-(5-phospho-beta-D-ribosyl)imidazole-4-carboxamide [RHEA:15469]
  Location: Cytoplasm
  Evidence for the pathway: by sequence model
Step 6 of 9: Imidazoleglycerol-phosphate dehydratase, gene hisB (SynWH7803_0269), UniProt A5GID0, EC 4.2.1.19
  D-erythro-1-(imidazol-4-yl)glycerol 3-phosphate = 3-(imidazol-4-yl)-2-oxopropyl phosphate + H2O [RHEA:11040]
  Location: Cytoplasm
  Evidence for the pathway: by sequence model
